Regulon: HpxR regulon
Species: Ralstonia eutropha JMP134
Database: RegPrecise 3
Biological process: Xanthine utilization
Effector: Xanthine
Regulator family: LacI
Regulator locus tag: Reut_B4528
Regulog: HpxR - Ralstonia
Regulator type: Transcription factor
Regulation mode: repressor
Size: 3 genes in 1 operons
Method: comparative genomics reconstruction; positions are relative to the first gene's start codon

Regulated operons:
- uraA-COG0402-PF01925. Site: TAACCAAAACGTTTTGGCTA at -119 (score 6.9). Genes: uraA (Reut_B4531): Xanthine/uracil permease; COG0402 (Reut_B4530): Cytosine deaminase and related metal-dependent hydrolases; PF01925 (Reut_B4529): Protein of unknown function DUF81.
